TMPO
Organism: Homo sapiens
Identifier: P42167
Protein name: Lamina-associated polypeptide 2, isoforms beta/gamma

Regulation collected from pathway and interaction resources:
CDK1 (Cyclin-dependent kinase 1) acts on TMPO [HPRD, NetworKIN, PhosphoSite, iPTMnet; PMID 17570479]
EGR1 (Early growth response protein 1) induces transcription of TMPO [ExTRI, PAZAR, TRRUST, DoRothEA confidence A; PMID 19747485]
ESR1 (Estrogen receptor) regulates transcription of TMPO [HTRIdb; PMID 18414489]
FOXP3 (Forkhead box protein P3) regulates transcription of TMPO [HTRIdb; PMID 20554955]
SP1 (Transcription factor Sp1) induces transcription of TMPO [ARACNe-GTEx, ExTRI, TRRUST, DoRothEA confidence A; PMID 19747485]
Transcription factors without a cited paper, each regulates transcription of TMPO: E2F4 [PAZAR, ReMap, RegNetwork, TRED, DoRothEA confidence A]
hsa-miR-139 targets the mRNA of TMPO [miRTarBase; PMID 31516562]
Binding partners, no direction known: ABL1 [DOMINO, HINT, SPIKE; PMID 17474147, 19789182]; AKAP8L [BioGRID, HPRD, SPIKE; PMID 11034899, 12538639, 12950172, 16713569]; BANF1 [HINT, HPRD, Lit-BM-17, SPIKE; PMID 10393804, 22399800, 16713569]; FYN [DOMINO, SPIKE; PMID 17474147]; LMNA [BioGRID, HINT, HPRD, IntAct, Lit-BM-17, SPIKE; PMID 12475961, 10984438, 16247757, 24623722, 26496610, 29568061, 19727227, 22412018, 24927568, 16713569]; LMNB1 [HINT, HPRD, Lit-BM-17, SPIKE; PMID 26496610, 8324822, 9490046, 16713569]; NCK1 [DOMINO, SPIKE; PMID 17474147]; RB1 [HPRD, SPIKE; PMID 12475961, 16713569]; SGTA [HPRD, KEGG, SPIKE; PMID 2158125, 16713569]; USP7 [HINT, HPRD, Lit-BM-17, SPIKE; PMID 26496610, 36243803, 16713569]

Intercellular roles and location: intracellular, transmembrane, transmembrane predicted